MNXR177037: p100

Reaction: complement component protein C2 (MNXM10848) = complement component protein C2a (MNXM10853) + complement component protein C2b (MNXM10854)
Not balanced or not checked.
Compounds:
- complement component protein C2 (MNXM10848; metacycM:C2-Proteins)
- complement component protein C2a (MNXM10853; metacycM:C2a-Proteins)
- complement component protein C2b (MNXM10854; metacycM:C2b-Proteins)
EC numbers: 3.4.21.104 (mannan-binding lectin-associated serine protease-2)

The same reaction in each source database:
- ModelSEED rxn24524 (p100; MASP-2; MASP2; MBP-associated serine protease-2; RXN-7943.c; mannan-binding lectin-associated serine peptidase 2; mannan-binding lectin-associated serine protease-2; mannose-binding lectin-associated serine protease-2): C2-Proteins = C2a-Proteins + C2b-Proteins
